Pathway: spermidine biosynthesis
Organism: Erythroxylum coca (Coca plant)

Class: Amine and polyamine biosynthesis

Sub-pathway: spermidine from putrescine
Step 1 of 1: Spermidine synthase 1, gene SPDS1, UniProt A0A9E9KU69, EC 2.5.1.16, 2.5.1.79
  S-adenosyl 3-(methylsulfanyl)propylamine + putrescine => S-methyl-5'-thioadenosine + spermidine + H(+) [RHEA:12721] PMID:36442128
  S-adenosyl 3-(methylsulfanyl)propylamine + spermidine => thermospermine + S-methyl-5'-thioadenosine + H(+) [RHEA:30515]
  Evidence for the pathway: experimental (PMID:36442128)
Step 1 of 1: Bifunctional spermidine synthase/N-methyltransferase, gene SPMT, UniProt A0A9E9KUX0, EC 2.5.1.16, 2.5.1.-
  S-adenosyl 3-(methylsulfanyl)propylamine + putrescine => S-methyl-5'-thioadenosine + spermidine + H(+) [RHEA:12721] PMID:36442128
  Function: Transferase involved in early steps of the biosynthesis of tropane (e.g. cocaine) alkaloids natural products, acting as toxic repellents against herbivorous predators and exhibiting antispasmodic, stimulant, anticholinergic and psychoactive effects in medical use (PubMed:36442128). Catalyzes the successive conversions of putrescine to spermidine and of spermidine to N-methylspermidine (PubMed:36442128).
  Evidence for the pathway: experimental (PMID:36442128)
